One subsystem of OptFlux repository model iYali4, a genome-scale metabolic model of Yarrowia lipolytica CLIB122: 4 reactions.

reaction | equation | compartment | EC | gene rule | PMID
phosphatidate transport, ER membrane-mitochondrial membrane | phosphatidate [endoplasmic reticulum membrane] <=> phosphatidate [mitochondrial membrane] | several | - | - | -
phosphatidyl-L-serine transport, ER membrane-mitochondrial membrane | phosphatidyl-L-serine_C8H11NO10PR2 [endoplasmic reticulum membrane] <=> phosphatidyl-L-serine_C8H11NO10PR2 [mitochondrial membrane] | several | - | - | -
phosphatidylethanolamine transport, mitochondrial membrane-ER membrane | phosphatidylethanolamine_C7H12NO8PR2 [mitochondrial membrane] <=> phosphatidylethanolamine_C7H12NO8PR2 [endoplasmic reticulum membrane] | several | - | - | -
phosphatidylcholine transport, ER membrane-mitochondrial membrane | phosphatidylcholine_C10H18NO8PR2 [endoplasmic reticulum membrane] <=> phosphatidylcholine_C10H18NO8PR2 [mitochondrial membrane] | several | - | - | -

Subsystem: Transport, ER membrane to mitochondrial membrane